PPP1R15A: innate immunity interactions
Curated in InnateDB. Organism: Homo sapiens.

- CTBP2 physically associates with PPP1R15A (physical association). coimmunoprecipitation, epithelial cell, embryonic kidney cell line, PMID 21988832